Relations of Homo sapiens BUD23 in Comparative Toxicogenomics Database, through Pathway Commons
Gene-to-gene relations here were derived automatically, often by joining two papers through a shared chemical. They need not mean that one gene acts on the other.

BUD23 has its expression controlled by IL6 [PMID 17621267].
BUD23 has its state changed by AQP7 [PMID 11972053, 32406909]; AQP9 [PMID 11972053, 19341753, 32406909]; AS3MT [PMID 28537708, 32406909]; CTSL [PMID 23968587, 32406909]; GSTO1 [PMID 16930657, 32406909]; PNP [PMID 12928150, 19248796, 32406909]; SLCO1B1 [PMID 16479312, 32406909].
BUD23 is affected by 5-aza-2'-deoxycytidine [PMID 17621267]; T-2 toxin [PMID 31863870]; aflatoxin B1 [PMID 27153756, 30157460]; all-trans-retinoic acid [PMID 33167477]; aristolochic acid A [PMID 33212167]; arsenite(3-) [PMID 32406909]; atrazine [PMID 22378314]; benzo[e]pyrene [PMID 30157460]; bisphenol A [PMID 29275510]; cobalt dichloride [PMID 19376846]; copper(II) sulfate [PMID 19549813]; cyclosporin A [PMID 20106945, 25562108]; diazinon [PMID 22964155]; diethylstilbestrol [PMID 36621641]; ethanol [PMID 29432896]; hydrogen peroxide [PMID 20044591, 21179406]; methapyrilene [PMID 30157460]; paracetamol [PMID 29067470]; ribonucleotide; sodium arsenite [PMID 33939924]; tert-butyl hydroperoxide [PMID 15336504]; valproic acid [PMID 23179753].
BUD23 is in a complex with CAPRIN1; G3BP1.